Candidate Homo sapiens genes, from OCR of the figure and alias matching: SIRT6, CDC25A, STAT3, JAK2, PTEN, MTOR, SIRT7, MDM2, CYP24A1

Caption: SIRT6 and SIRT7 are involved in the molecular mechanisms of CRC occurrence and development. (A) AKT is inhibited, leading to FoxO3a dephosphorylation and its binding to the SIRT6 promoter, contributing to drug resistance and survival. SIRT6 suppresses proliferation, migration, and invasion via the JAK2/STAT3 and AKT/mTOR pathways while promoting apoptosis. The selective SIRT6 activator MDL-811 activates SIRT6-mediated deacetylation of histone H3 (H3K9Ac, H3K18Ac, H3K56Ac) in vitro, targeting the downstream gene CYP24A1. SIRT6 induces G0/G1 phase arrest and binds to the CDC25A promoter, reducing histone H3 lysine 9 acetylation to inhibit proliferation and clonogenicity. (B) SIRT7 promotes cell migration and metastasis through the MEK/ERK/MAPK signalling pathway and EMT. GRIM-19 inhibits CRC cell proliferation and induces apoptosis in a p53-dependent manner via the SIRT7/PCAF/MDM2 axis. Upon 5-FU treatment, TBP1 targets SIRT7 through a ubiquitin-independent and proteasome-dependent pathway, leading to chemoresistance. Legend: Red upwards arrows: Upregulation or activation of the target. Red downwards arrows: Downregulation or inhibition of the target. Black arrows: Promotion or activation. Red blunt ends: Inhibition
Paper: Research progress on sirtuin family genes in colorectal cancer. Tong Liu, et al. Front Oncol. 2025;15(NA). PMC12500561, F3
Pathway figure: SIRT6 and SIRT7 are involved in the molecular mechanisms of CRC occurrence and development
